Candidate Homo sapiens genes, from OCR of the figure and alias matching: SHBG, SRC, RAF1, HSP90B1, TRAP1, HSP90AB1, AR, MAPK1

Caption: Classical mechanisms of androgen signaling in a target cell. In circulation, testosterone is bound to the serum sex hormone-binding globulin (SHBG). Testosterone dissociates from its binding carrier protein and diffuses freely through the cell membrane. Once in the cytoplasm, testosterone can be converted to its active metabolite 5α-dihydrotestosterone (DHT). Testosterone or DHT can directly bind to the androgen receptor (AR) leading to the dissociation of heat shock proteins (hsp) from the inactive receptor. The ligand-bound receptor then exerts its effects by rapid nongenomic effects by modulating the activity of the Src/Raf-1/Erk-2 pathway or the phosphoinositide 3-kinase (PI3K)/AKT pathway, or by genomic mechanisms involving the activated AR translocation into the nucleus. In the nucleus the androgen receptor binds as homodimer to specific DNA elements present as enhancers in upstream promoter sequences of androgen target genes. Upon AR binding, coactivators are recruited and the basal transcription machinery (BTM) (e.g. RNA-polymerase II [RNA-Pol II], TATA box binding protein [TBP], TBP associating factors [TAF's], general transcription factors [GTF's]) is activated. The interactions between AR, coactivators and the BTM results in gene transcription.
Paper: Uncovering sex-specific mechanisms of action of testosterone and redox balance. Diana Cruz-Topete, et al. Redox Biol. 2020 Apr;31:101490. PMC7212492, Fig. 2
Pathway figure: Classical mechanisms of androgen signaling in a target cell
